Pathway figure: Gd and Akt/GSK3B signaling pathway, where Gd could activate Akt.Notes: Phosphorylated Akt could prevent GSK3B from forming a complex with Beta-catenin, resulting in the accumulation of Beta-catenin
Paper: Gadolinium-doped bioglass scaffolds promote osteogenic differentiation of hBMSC via the Akt/GSK3β pathway and facilitate bone repair in vivo. Dao-Yu Zhu, et al. Int J Nanomedicine. 2019;14:1085-1100. PMC6375113, F8
Text mining of the figure suggests these Mus musculus genes: Gsk3b, Ctnnb1, Bsp, alp

Caption: Gd and Akt/GSK3β signaling pathway, where Gd could activate Akt.Notes: Phosphorylated Akt could prevent GSK3β from forming a complex with β-catenin, resulting in the accumulation of β-catenin. Thus, it could promote osteogenic gene expression and enhance osteogenic differentiation.Abbreviation: Gd, gadolinium.
